Target family: SLC8 family of sodium/calcium exchangers
Class: transporter

Members:
1. Sodium/calcium exchanger 1: SLC8A1 (solute carrier family 8 member A1)
2. Sodium/calcium exchanger 2: SLC8A2 (solute carrier family 8 member A2)
3. Sodium/calcium exchanger 3: SLC8A3 (solute carrier family 8 member A3)